Curated chemical-gene interactions, Comparative Toxicogenomics Database
Organism: Rattus norvegicus

The compound results in decreased expression of mRNA:
- Cat, Cyp11a1, Dhh, Gpx1, Hsd17b3, Hsd3b1, Insl3, Lhcgr, Nr5a1, Scarb1, Sod1, Star (PMID 33683001)

The compound results in decreased expression of protein:
- Bcl2, Cat, Cyp17a1, Gpx1, Hsd3b1, Insl3, Lhcgr, Nr5a1, Scarb1, Sod1 (PMID 33683001)

The compound results in increased expression of protein:
- Bax, Becn1, Sqstm1 (PMID 33683001)

The compound results in decreased phosphorylation of protein:
- Mtor (PMID 33683001)

The compound results in decreased activity of protein:
- Srd5a1 (PMID 38574835)

Effects on cell and tissue processes:
- the compound results in increased cell aggregation, in Fetus, Leydig Cells (PMID 33683001)
- [the compound affects regulation of cell size] which affects cytoplasm, in Fetus, Leydig Cells (PMID 33683001)
- the compound results in increased protein lipidation, in Testis (PMID 33683001)
- the compound affects regulation of cell size, in Fetus, Leydig Cells (PMID 33683001)
- the compound affects testosterone biosynthetic process, in Serum (PMID 33683001)
- [the compound affects testosterone biosynthetic process] which results in decreased abundance of Testosterone, in Serum (PMID 33683001)

Compound: perfluorotridecanoic acid (MeSH C000720141)
